Reaction: glutamic acid residue (MNXM156391) + methanol (MNXM729799) = L-glutamate O(5)-methyl ester residue (MNXM727787) + H2O (WATER)
Mass and charge balanced.
Compounds:
- glutamic acid residue (MNXM156391; chebi:32483), C5H7NO3*2, charge 0, SMILES [*]NC(CCC(=O)O)C([*])=O
- methanol (MNXM729799; chebi:17790), CH4O, charge 0, SMILES [H]OC([H])([H])[H]
- L-glutamate O(5)-methyl ester residue (MNXM727787; chebi:82795), C6H9NO3*2, charge 0, SMILES [*]N[C@@H](CCC(=O)OC)C([*])=O
- H2O (WATER; mnx:WATER), H2O, charge 0, SMILES [H]O[H]

The same reaction in each source database:
- ModelSEED: H2O + protein-L-glutamate-O4-methyl-ester = H+ + Methanol + Protein-Glutamates

Names: protein-glutamate methylesterase; CheB methylesterase; MCPMETEST-RXN.c; PME; chemotaxis-specific methylesterase; methyl-accepting chemotaxis protein methyl-esterase; methylesterase CheB; protein carboxyl methylesterase; protein methyl-esterase; protein methylesterase; protein-L-glutamate-5-O-methyl-ester acylhydrolase; protein-L-glutamate-O5-methyl-ester acylhydrolase
EC numbers: 3.1.1.61 (protein-glutamate methylesterase)
Source identifiers: ModelSEED rxn20185
MetaNetX MNXR175564
